Tm4sf1 (MGI:MGI:104678)
GO-CAM causal activity model. Organism: Mus musculus.

Annotated activities:
- Tm4sf1 acts causally upstream of or within blastocyst formation [PMID 27869233]